A KEGG ortholog group

## Pathways
  Virion - Herpesvirus (map03266)
  Herpes simplex virus 1 infection (map05168)

## Networks
  Herpes simplex virus 1 (HSV-1) (nt06168)
  HSV gB to antigen processing and presentation by MHC class II molecules (N00591)

## Functional classification
  KEGG Orthology (KO) > Brite Hierarchies > Protein families: signaling and cellular processes > Glycosaminoglycan binding proteins
  KEGG Orthology (KO) > Brite Hierarchies > Viral protein families > Viral proteins
  KEGG Orthology (KO) > Brite Hierarchies > Viral protein families > Viral fusion proteins
  Glycosaminoglycan binding proteins > Heparan sulfate / Heparin > Microbial pathogens
  Viral proteins > dsDNA viruses > Human herpes simplex virus 1/2
  Viral fusion proteins > Class III fusion proteins > Herpesviridae
  Virus entry [br03220.html] > Viral entry protein - human receptor protein interactions
  Virus entry [br03220.html] > Viral entry protein - non-protein receptor interactions

This ortholog is Herpesviridae envelope glycoprotein B.
KEGG ortholog K19255
Symbol: gB

## References
  Farnsworth A et al. Herpes simplex virus glycoproteins gB and gH function in fusion between the virion envelope and the outer nuclear membrane. Proc Natl Acad Sci U S A 104:10187-92 (2007) doi:10.1073/pnas.0703790104
  Reske A et al. Understanding HSV-1 entry glycoproteins. Rev Med Virol 17:205-15 (2007) doi:10.1002/rmv.531
